Organism: Homo sapiens
Source: OmniPath curated transcription factor targets

Targets, with the resources that list them (2):
- HOXA10 (homeobox A10): CollecTRI, SIGNOR; PMID 20565746
- HOXA9 (homeobox A9): CollecTRI, SIGNOR; PMID 20565746

Transcription factor: PHF1 (PHD finger protein 1)
